OptFlux repository model iBif452: nickel
Organism: an organism that the file does not name
2 reactions and 9 genes.

reaction | equation | compartment | EC | gene rule | PMID
nickel (+2) transport in via permease (no H+) | nickel [extraorganism] -> nickel [cytosol] | several | - | BIFADO_00079 | -
nickel transport via ABC system (uptake, periplasm) | ATP_C10H16N5O13P3 [cytosol] + H2O_H2O [cytosol] + nickel [extraorganism] -> ADP_C10H15N5O10P2 [cytosol] + H+ [cytosol] + Phosphate_H3O4P [cytosol] + nickel [cytosol] | several | 3.6.3.24 | BIFADO_00922 and BIFADO_00923 and BIFADO_01271 and BIFADO_01272 and BIFADO_01974 and BIFADO_01975 and BIFADO_01983 and BIFADO_01989 | -

Genes: BIFADO_00079, BIFADO_00922, BIFADO_00923, BIFADO_01271, BIFADO_01272, BIFADO_01974, BIFADO_01975, BIFADO_01983, BIFADO_01989